Curated chemical-gene interactions, Comparative Toxicogenomics Database
Organism: organism not stated

The compound results in decreased activity of protein:
- KIF11 (PMID 21899292)

Compound: filanesib (MeSH C544550)
